Lipotoxicity contributes to endothelial dysfunction : a focus on the contribution from ceramide
Lipotoxicity contributes to endothelial dysfunction : a focus on the contribution from ceramide. J. David Symons, et al. Rev Endocr Metab Disord. ;14(1):59-68. PMC4180664, F1

Saturated free fatty acids (FFAs) such as palmitate not only represent the substrate for de novo ceramide biosynthesis, but also signal via the toll-like receptor 4 (TLR4) to activate inhibitor of kB-kinase (IKKβ) which stimulates transcript levels of enzymes involved in ceramide biosynthesis e.g., serine palmitoyl transferase long chain base 1 (Sptlc1) and 2 (Sptlc2) and dihydroceramide desaturase (des1). The dashed line indicates that ceramide disrupts the association between inhibitor 2 of protein phosphatase 2A (I2PP2A) and protein phosphatase 2A (PP2A) by binding to I2PP2A. PP2A translocates to the cell membrane and associates with endothelial nitric oxide synthase (eNOS). PP2A association with eNOS decreases the association between eNOS and protein kinase B (Akt) and between eNOS and heat shock protein 90 (Hsp90). PP2A promotes the dephosphorylation of Akt that colocalizes with eNOS and /or decreases eNOS phosphorylation at serine (S) 1177 and S617 directly. This impairs NO bioavailability and leads to vascular dysfunction. Adiponectin might modify the effects of ceramide accumulation by binding to adiponectin (Adipo) R1 and Adipo R2 receptors and increasing ceramidase activity. Ceramidases hydrolyze ceramide to form sphingosine leading to an increase sphingosine-1-phosphate (SIP) to ceramide ratio. Evidence exists that signaling via this pathway increases NO production. Neither this pathway, nor the potential metabolism of ceramide via adiponectin, have been evaluated in vivo in the context of obesity and endothelial dysfunction. P; phosphorylation; T; threonine.
